Apoh, apolipoprotein H (Mus musculus)
=====================================

Lipid-related gene in the LIPID MAPS Proteome Database (LMP003334). Gene ID 11818. UniProt Q01339.

Synonyms: B2GPI; beta-2-GPI; beta2-GPI
Alternate names: beta-2-glycoprotein 1; apo-H; beta(2)GPI; APC inhibitor; beta-2-glycoprotein I; activated protein C-binding protein
Map Location: 11 D 11 71.8 cM
Function: Binds to various kinds of negatively charged substances such as heparin, phospholipids, and dextran sulfate. May prevent activation of the intrinsic blood coagulation cascade by binding to phospholipids on the surface of damaged cells.
Similarity: Contains 4 Sushi (CCP/SCR) domains. {ECO:0000255 PROSITE-ProRule:PRU00302}.
Subcellular Location: Secreted.
Tissue Specificity: Expressed by the liver and secreted in plasma.
GO function: heparin binding (IEA); lipoprotein lipase activator activity (IEA); phospholipid binding (IEA)
GO process: blood coagulation, intrinsic pathway (IEA); negative regulation of angiogenesis (IEA); negative regulation of blood coagulation (IEA); negative regulation of endothelial cell migration (IEA); negative regulation of endothelial cell proliferation (IEA); negative regulation of fibrinolysis (IEA); negative regulation of myeloid cell apoptotic process (IEA); negative regulation of smooth muscle cell apoptotic process (IEA); plasminogen activation (IEA); positive regulation of lipoprotein lipase activity (IEA); regulation of blood coagulation (IMP); triglyceride metabolic process (IEA)
GO component: cell surface (IEA); chylomicron (IEA); extracellular matrix (IEA); extracellular space (IDA); extracellular vesicular exosome (IEA); high-density lipoprotein particle (IEA); very-low-density lipoprotein particle (IEA)
Domains: Beta-2-glycoprotein-1 fifth domain; Sushi/SCR/CCP domain